Enzyme: fusicocca-2,10(14)-diene synthase
EC 4.2.3.43
Class: Lyases > Carbon-oxygen lyases > Acting on phosphates
Systematic name: geranylgeranyl diphosphate-lyase (fusicocca-2,10(14)-diene-forming)
Also called: fusicoccadiene synthase; PaFS; PaDC4

Reaction
* geranylgeranyl diphosphate = fusicocca-2,10(14)-diene + diphosphate

Reactions in KEGG
* Geranylgeranyl diphosphate <=> Fusicocca-2,10(14)-diene + Diphosphate (R09123)

Substrates
* geranylgeranyl diphosphate

Products
* fusicocca-2,10(14)-diene; diphosphate

Pathways
* Diterpenoid biosynthesis (map00904)
* Biosynthesis of secondary metabolites (map01110)

Comment
* A multifunctional enzyme with EC 2.5.1.29 farnesyltranstransferase activity.

Orthologs
* fusicocca-2,10(14)-diene synthase (PADC4, K14047)

History
* EC 4.2.3.43 created 2009

References
* Toyomasu T et al. Fusicoccins are biosynthesized by an unusual chimera diterpene synthase in fungi. Proc Natl Acad Sci U S A 104:3084-8 (2007) PMID:17360612
